Organism: Pseudomonas paraeruginosa PA7

Subunits:
3-isopropylmalate dehydratase large subunit (leuC, UniProt A6V2V3), EC 4.2.1.33. Catalyzes the isomerization between 2-isopropylmalate and 3-isopropylmalate, via the formation of 2-isopropylmaleate.
3-isopropylmalate dehydratase small subunit (leuD, UniProt Q02PT3), EC 4.2.1.33. Catalyzes the isomerization between 2-isopropylmalate and 3-isopropylmalate, via the formation of 2-isopropylmaleate.

Reactions catalysed:
2-Isopropylmalic acid => Water + Isopropylmaleate
Isopropylmaleate + Water => 3-Isopropylmalate

Enzyme or complex: isopropylmalate isomerase 	